Erdr1 Regulation and Downstream Pathways in CD4+ T Cells : Erdr1 suppression is regulated by the microbiota via TLR signaling in CD4+ T cells
PMC6219650
